Data on one enzyme class from the literature (BRENDA) (part 1 of 3)
Reaction and mechanism in Bacillus subtilis: UDP-Mur2Ac(oyl-L-Ala-gamma-D-Glu-L-Lys-D-Ala-D-Ala) + undecaprenyl phosphate = UMP + Mur2Ac(oyl-L-Ala-gamma-D-Glu-L-Lys-D-Ala-D-Ala)-diphosphoundecaprenol (a one-step, single displacement mechanism. The oxyanion of the polyprenyl-phosphate attacks the b-phosphate of the nucleotide substrate, leading to the formation of product lipid I and liberation of UMP. The involvement of an invariant aspartyl residue in the deprotonation of the lipid substrate is possible. Formation of a covalent reaction intermediate) [Al-Dabbagh 2016]
Natural substrates and products in Bacillus subtilis: UDP-Mur2Ac(oyl-L-Ala-D-gamma-Glu-L-Lys-D-Ala-D-Ala) + undecaprenyl phosphate <=> UMP + Mur2Ac(oyl-L-Ala-D-gamma-Glu-L-Lys-D-Ala-D-Ala)-diphosphoundecaprenol (catalyzes the first membrane step of bacterial cell wall peptidyglycan synthesis) [Bouhss 2004]; UDP-MurNAc-pentapeptide + undecaprenyl phosphate -> UMP + MurNAc-pentapeptide-diphosphoundecaprenol (Lipid I precursor synthesis, murein biosynthesis) [Zheng 2008]; UDP-Mur2Ac(oyl-L-Ala-gamma-D-Glu-L-Lys-D-Ala-D-Ala) + undecaprenyl phosphate <=> UMP + Mur2Ac(oyl-L-Ala-gamma-D-Glu-L-Lys-D-Ala-D-Ala)-diphosphoundecaprenol [Al-Dabbagh 2016]; UDP-N-acetyl-alpha-D-glucosamine + ditrans,octacis-undecaprenyl phosphate -> UMP + N-acetyl-alpha-D-glucosaminyl-diphospho-ditrans,octacis-undecaprenol [Ishizaki 2013]
Substrates and products in Bacillus subtilis: UDP-Mur2Ac(oyl-L-Ala-D-gamma-Glu-L-Lys-D-Ala-D-Ala) + undecaprenyl phosphate <=> UMP + Mur2Ac(oyl-L-Ala-D-gamma-Glu-L-Lys-D-Ala-D-Ala)-diphosphoundecaprenol [Bouhss 2004]; all five cytoplasmic segments contribute to catalytic site with at least 14 invariant polar and/or charged, non-clustered residues, conserved residue D98 supposedly involved in deprotonation of lipid substrate during catalysis at physiological pH 7.4 (pKa for undecaprenyl phosphate: 6.6 and 9.2) [Al-Dabbagh 2008]; functional complementation in a MraY-lacking, thermosensitive Escherichia coli mutant strain (2fold increased UDP-N-acetylmuramoyl-pentapeptide level compared to wild-type cells when grown 30 min at 42°C, depletion of lipid I) by overexpression of wild-type or mutants E299Q, D177N, N168A, H45R, K48Q, H291R [Al-Dabbagh 2008]; UDP-N-acetylmuramoyl-pentapeptide + undecaprenyl phosphate -> UMP + N-acetylmuramoyl-pentapeptide-diphosphoundecaprenol (25°C, pH 7.2; product: lipid I synthesis, peptidoglycan biosynthesis) [Al-Dabbagh 2008]; UDP-MurNAc-pentapeptide + undecaprenyl phosphate -> UMP + MurNAc-pentapeptide-diphosphoundecaprenol (efficient complementation of enzymatic activity in bacterial strain lacking endogenous MraY) [Zheng 2008]; assay method development for high-throughput screening assays and metadata annotation, overview [Moberg 2014]; UDP-Mur2Ac(oyl-L-Ala-gamma-D-Glu-L-Lys-D-Ala-D-Ala) + undecaprenyl phosphate -> UMP + Mur2Ac(oyl-L-Ala-gamma-D-Glu-L-Lys-D-Ala-D-Ala)-diphosphoundecaprenol [Moberg 2014]; the enzyme does not display any diphosphatase activity on the nucleotide substrate. No activity with UDP-GlcNAc and 1-diphospho-MurNAc-pentapeptide. Enzyme catalytic mechanism and substrate specificity, overview. The essential aspartate residue, that is invariant in the superfamily, is Asp98 in Bacillus subtilis MraY, the residue is involved in the deprotonation of the lipid substrate during the catalytic process. UDPMurNAc, UDP-MurNAc-L-Ala, UDP-MurNAc-L-Ala-D-Glu and UDPMurNAc-L-Ala-gamma-D-Glu-meso-diaminopimelate precursors of the peptidoglycan biosynthesis pathway are all substrates of the enzyme, no activity with 1-diphospho-MurNAc-pentapeptide. No activity with isopentenyl phosphate as lipid substrate, the enzyme is highly active when tested with neryl phosphate, heptaprenyl phosphate, dodecaprenyl phosphate, and pentadecaprenyl phosphate [Al-Dabbagh 2016]; UDP-Mur2Ac(oyl-L-Ala-gamma-D-Glu-L-Lys-D-Ala-D-Ala) + undecaprenyl phosphate <=> UMP + Mur2Ac(oyl-L-Ala-gamma-D-Glu-L-Lys-D-Ala-D-Ala)-diphosphoundecaprenol (the forward and reverse exchange reactions require the presence of the second substrate, undecaprenyl phosphate and UMP, respectively. No activity is detected with isopentenyl phosphate, but the enzyme is highly active with neryl phosphate, heptaprenyl phosphate, dodecaprenyl phosphate, and pentadecaprenyl phosphate) [Al-Dabbagh 2016]
Substrates and products in Bacillus subtilis: UDP-MurNAc + undecaprenyl phosphate <=> UMP + MurNAc-diphosphoundecaprenol (24% activity compared to UDP-Mur2Ac(oyl-L-Ala-gamma-D-Glu-L-Lys-D-Ala-D-Ala)) [Al-Dabbagh 2016]; UDP-MurNAc-(oyl-L-Ala) + undecaprenyl phosphate <=> UMP + MurNAc(oyl-L-Ala)-diphosphoundecaprenol (9% activity compared to UDP-Mur2Ac(oyl-L-Ala-gamma-D-Glu-L-Lys-D-Ala-D-Ala)) [Al-Dabbagh 2016]; UDP-MurNAc-(oyl-L-Ala-gamma-D-Glu) + undecaprenyl phosphate <=> UMP + MurNAc(oyl-L-Ala-gamma-D-Glu)-diphosphoundecaprenol (36% activity compared to UDP-Mur2Ac(oyl-L-Ala-gamma-D-Glu-L-Lys-D-Ala-D-Ala)) [Al-Dabbagh 2016]; UDP-MurNAc-(oyl-L-Ala-gamma-D-Glu-meso-diaminopimelate) + undecaprenyl phosphate <=> UMP + MurNAc(oyl-L-Ala-gamma-D-Glu-meso-diaminopimelate)-diphosphoundecaprenol (51% activity compared to UDP-Mur2Ac(oyl-L-Ala-gamma-D-Glu-L-Lys-D-Ala-D-Ala)) [Al-Dabbagh 2016]
Metals and ions in Bacillus subtilis: Mg2+ (absolute requirement for divalent cations, optimal activity with Mg2+ at concentrations 40-75 mM) [Bouhss 2004]; Mn2+ (enzyme activity in presence of Mn2+ is 1% of the activity detected in presence of Mg2+) [Bouhss 2004]; Mg2+ (optimum concentration for wild-type activity: 30-60 mM, inhibitory above 100 mM, 2% of optimum activity left at 250 mM for wild-type and 30-70% for mutants (except mutant E299Q)) [Al-Dabbagh 2008]; Mg2+ (required) [Moberg 2014]; Mg2+ (essentially required) [Al-Dabbagh 2016]
Activators (+) in Bacillus subtilis: N-lauroyl sarcosine is the best detergent for translocase activity, among different detergents tested CHAPS is the worst for translocase activity [Bouhss 2004]
Inhibitors (-) in Bacillus subtilis: N-lauroyl sarcosine is the best detergent for translocase activity, among different detergents tested CHAPS is the worst for translocase activity [Bouhss 2004]; tunicamycin (IC50: 0.012 mM) [Bouhss 2004]; protein E (lysis protein of bacteriophage PhiX174, (strong) binding to MraY leads to cell lysis, overexpression of MraY wild-type rescues bacteria from protein E-induced lysis) [Zheng 2008]; EDTA (complete inhibition at 2 mM) [Moberg 2014]; dodecylamine (a competitive inhibitor of MraY) [Al-Dabbagh 2016]; no inhibition by 1-diphospho-N-acetylmuramoyl-pentapeptide [Al-Dabbagh 2016]; caprazamycin B [Ishizaki 2013]; CPZEN-45 (CPZEN-45 strongly inhibits incorporation of radiolabeled glycerol into growing cultures and shows antibacterial activity against caprazamycin-resistant strains, including a strain overexpressing translocase-I MraY, involved in the biosynthesis of peptidoglycan, the target of the caprazamycins. Very poor inhibition by vancomycin) [Ishizaki 2013]; tunicamycin [Ishizaki 2013]
IC50 in Bacillus subtilis: 0.012 mM for tunicamycin (IC50: 0.012 mM) [Bouhss 2004]; 1 mM for dodecylamine (pH 7.6, 37°C) [Al-Dabbagh 2016]; 0.00005 mM for caprazamycin B (pH and temperature not specified in the publication) [Ishizaki 2013]; 0.0004 mM for CPZEN-45 (pH and temperature not specified in the publication) [Ishizaki 2013]
KM in Bacillus subtilis: 0.16 mM for undecaprenyl phosphate [Bouhss 2004]; 1 mM for UDP-Mur2Ac(oyl-L-Ala-D-gamma-Glu-L-Lys-D-Ala-D-Ala) [Bouhss 2004]; for undecaprenyl phosphate (3fold increase in KM for mutant D98N at pH 9.4 (ca. 1.2 mM) compared to pH 7.2) [Al-Dabbagh 2008]; for UDP-N-acetylmuramoyl-pentapeptide (no increase in KM for mutant D98N at pH 9.4 compared to pH 7.2) [Al-Dabbagh 2008]; 0.15 mM for undecaprenyl phosphate (mutant H290R) [Al-Dabbagh 2008]; 0.16 mM for undecaprenyl phosphate (wild-type) [Al-Dabbagh 2008]; 0.17 mM for undecaprenyl phosphate (mutant D174N) [Al-Dabbagh 2008]; 0.17 mM for undecaprenyl phosphate (mutant D231N) [Al-Dabbagh 2008]; 0.21 mM for undecaprenyl phosphate (mutant N168A) [Al-Dabbagh 2008]; 0.22 mM for undecaprenyl phosphate (mutant E299Q) [Al-Dabbagh 2008]; 0.22 mM for undecaprenyl phosphate (mutant H45R) [Al-Dabbagh 2008]; 0.22 mM for undecaprenyl phosphate (mutant K116Q) [Al-Dabbagh 2008]; 0.23 mM for undecaprenyl phosphate (mutant D177N) [Al-Dabbagh 2008]; 0.24 mM for undecaprenyl phosphate (mutant N171A) [Al-Dabbagh 2008]; 0.25 mM for undecaprenyl phosphate (mutant H289R) [Al-Dabbagh 2008]; 0.26 mM for undecaprenyl phosphate (mutant K48Q) [Al-Dabbagh 2008]; 0.27 mM for undecaprenyl phosphate (mutant H291R) [Al-Dabbagh 2008]; 0.32 mM for undecaprenyl phosphate (mutant D98N) [Al-Dabbagh 2008]; 0.34 mM for UDP-N-acetylmuramoyl-pentapeptide (mutant D98N) [Al-Dabbagh 2008]; 0.35 mM for undecaprenyl phosphate (mutant D99N) [Al-Dabbagh 2008]; 0.73 mM for UDP-N-acetylmuramoyl-pentapeptide (mutant N171A) [Al-Dabbagh 2008]; 0.76 mM for UDP-N-acetylmuramoyl-pentapeptide (mutant D99N) [Al-Dabbagh 2008]; 0.86 mM for UDP-N-acetylmuramoyl-pentapeptide (mutant D177N) [Al-Dabbagh 2008]; 0.94 mM for UDP-N-acetylmuramoyl-pentapeptide (wild-type) [Al-Dabbagh 2008]; 0.95 mM for UDP-N-acetylmuramoyl-pentapeptide (mutant N168A) [Al-Dabbagh 2008]; 0.99 mM for UDP-N-acetylmuramoyl-pentapeptide (mutant D174N) [Al-Dabbagh 2008]; 1 mM for UDP-N-acetylmuramoyl-pentapeptide (mutant D231N) [Al-Dabbagh 2008]; 1.1 mM for UDP-N-acetylmuramoyl-pentapeptide (mutant H289R) [Al-Dabbagh 2008]; 1.3 mM for UDP-N-acetylmuramoyl-pentapeptide (mutant H290R) [Al-Dabbagh 2008]; 1.3 mM for UDP-N-acetylmuramoyl-pentapeptide (mutant K48Q) [Al-Dabbagh 2008]; 1.4 mM for UDP-N-acetylmuramoyl-pentapeptide (mutant E299Q) [Al-Dabbagh 2008]; 2 mM for UDP-N-acetylmuramoyl-pentapeptide (mutant K116Q) [Al-Dabbagh 2008]; 3.4 mM for UDP-N-acetylmuramoyl-pentapeptide (mutant H291R) [Al-Dabbagh 2008]
KM in Bacillus subtilis: 3.4 mM for UDP-N-acetylmuramoyl-pentapeptide (mutant H45R) [Al-Dabbagh 2008]; the enzyme exhibits Michaelis-Menten kinetics towards the heptaprenyl phosphate and dodecaprenyl phosphate lipid substrates. The Km values for dodecaprenyl phosphate and heptaprenyl phosphate are 0.21 mM and 0.15 mM, respectively. The Km values are similar to that of the physiological lipid substrate, undecaprenyl phosphate with 0.16 mM [Al-Dabbagh 2016]
kcat in Bacillus subtilis: 5.33 s-1 for undecaprenyl phosphate [Bouhss 2004]; 5.33 s-1 for UDP-Mur2Ac(oyl-L-Ala-D-gamma-Glu-L-Lys-D-Ala-D-Ala) [Bouhss 2004]; for undecaprenyl phosphate (11fold increase in kcat for mutant D98N at pH 9.4 (ca. 0.0083 1/sec) compared to pH 7.2) [Al-Dabbagh 2008]; for UDP-N-acetylmuramoyl-pentapeptide (11fold increase in kcat for mutant D98N at pH 9.4 (ca. 0.0083 1/sec) compared to pH 7.2) [Al-Dabbagh 2008]; 0.00005 s-1 for undecaprenyl phosphate (mutant H289R) [Al-Dabbagh 2008]; 0.00005 s-1 for UDP-N-acetylmuramoyl-pentapeptide (mutant H289R) [Al-Dabbagh 2008]; 0.00083 s-1 for undecaprenyl phosphate (mutant D99N) [Al-Dabbagh 2008]; 0.00083 s-1 for UDP-N-acetylmuramoyl-pentapeptide (mutant D99N) [Al-Dabbagh 2008]; 0.00117 s-1 for undecaprenyl phosphate (mutant D98N) [Al-Dabbagh 2008]; 0.00117 s-1 for UDP-N-acetylmuramoyl-pentapeptide (mutant D98N) [Al-Dabbagh 2008]; 0.0015 s-1 for undecaprenyl phosphate (mutant K116Q) [Al-Dabbagh 2008]; 0.0015 s-1 for UDP-N-acetylmuramoyl-pentapeptide (mutant K116Q) [Al-Dabbagh 2008]; 0.00383 s-1 for undecaprenyl phosphate (mutant H290R) [Al-Dabbagh 2008]; 0.00383 s-1 for UDP-N-acetylmuramoyl-pentapeptide (mutant H290R) [Al-Dabbagh 2008]; 0.0123 s-1 for undecaprenyl phosphate (mutant D174N) [Al-Dabbagh 2008]; 0.0123 s-1 for UDP-N-acetylmuramoyl-pentapeptide (mutant D174N) [Al-Dabbagh 2008]; 0.0135 s-1 for undecaprenyl phosphate (mutant N171A) [Al-Dabbagh 2008]; 0.0135 s-1 for UDP-N-acetylmuramoyl-pentapeptide (mutant N171A) [Al-Dabbagh 2008]; 0.0163 s-1 for undecaprenyl phosphate (mutant D231N) [Al-Dabbagh 2008]; 0.0163 s-1 for UDP-N-acetylmuramoyl-pentapeptide (mutant D231N) [Al-Dabbagh 2008]; 0.023 s-1 for undecaprenyl phosphate (mutant H45R) [Al-Dabbagh 2008]; 0.023 s-1 for UDP-N-acetylmuramoyl-pentapeptide (mutant H45R) [Al-Dabbagh 2008]; 0.027 s-1 for undecaprenyl phosphate (mutant K48Q) [Al-Dabbagh 2008]; 0.027 s-1 for UDP-N-acetylmuramoyl-pentapeptide (mutant K48Q) [Al-Dabbagh 2008]; 0.0317 s-1 for undecaprenyl phosphate (mutant H291R) [Al-Dabbagh 2008]; 0.0317 s-1 for UDP-N-acetylmuramoyl-pentapeptide (mutant H291R) [Al-Dabbagh 2008]; 0.065 s-1 for undecaprenyl phosphate (mutant D177N) [Al-Dabbagh 2008]; 0.065 s-1 for UDP-N-acetylmuramoyl-pentapeptide (mutant D177N) [Al-Dabbagh 2008]; 0.0717 s-1 for undecaprenyl phosphate (mutant N168A) [Al-Dabbagh 2008]; 0.0717 s-1 for UDP-N-acetylmuramoyl-pentapeptide (mutant N168A) [Al-Dabbagh 2008]; 0.53 s-1 for undecaprenyl phosphate (mutant E299Q) [Al-Dabbagh 2008]
kcat in Bacillus subtilis: 0.53 s-1 for UDP-N-acetylmuramoyl-pentapeptide (mutant E299Q) [Al-Dabbagh 2008]; 5.3 s-1 for undecaprenyl phosphate (wild-type) [Al-Dabbagh 2008]; 5.3 s-1 for UDP-N-acetylmuramoyl-pentapeptide (wild-type) [Al-Dabbagh 2008]; the enzyme exhibits Michaelis-Menten kinetics towards the heptaprenyl phosphate and dodecaprenyl phosphate lipid substrates. The catalytic constants kcat are 295/min and 54/min, respectively. The kcat for heptaprenyl phosphate is by 6fold lower than those determined for the longer-chain length lipids undecaprenyl phosphate and dodecaprenyl phosphate with 340/min and 295/min, respectively [Al-Dabbagh 2016]
Specific activity in Bacillus subtilis: 0.00002 µmol/min/mg (mutant H289R) [Al-Dabbagh 2008]; 0.00013 µmol/min/mg (mutant D99N) [Al-Dabbagh 2008]; 0.00024 µmol/min/mg (mutant D98N) [Al-Dabbagh 2008]; 0.00078 µmol/min/mg (mutant K116Q) [Al-Dabbagh 2008]; 0.0024 µmol/min/mg (mutant H290R) [Al-Dabbagh 2008]; 0.0058 µmol/min/mg (mutant N171A) [Al-Dabbagh 2008]; 0.0066 µmol/min/mg (mutant D174N) [Al-Dabbagh 2008]; 0.0072 µmol/min/mg (mutant D231N) [Al-Dabbagh 2008]; 0.0086 µmol/min/mg (mutant H291R) [Al-Dabbagh 2008]; 0.0087 µmol/min/mg (mutant K48Q) [Al-Dabbagh 2008]; 0.0092 µmol/min/mg (mutant H45R) [Al-Dabbagh 2008]; 0.026 µmol/min/mg (mutant N168A) [Al-Dabbagh 2008]; 0.028 µmol/min/mg (mutant D177N) [Al-Dabbagh 2008]; 0.18 µmol/min/mg (mutant E299Q) [Al-Dabbagh 2008]; 1.7 µmol/min/mg (wild-type) [Al-Dabbagh 2008]
Function in Bacillus subtilis: evolution (the enzyme is a member of the polyprenyl-phosphate N-acetylhexosamine 1-phosphate transferase, P2HPT, superfamily) [Al-Dabbagh 2016]; physiological function (enzyme MraY transferase catalyzes the first membrane step of bacterial cell wall peptidoglycan biosynthesis, namely the transfer of the N-acetylmuramoyl-pentapeptide moiety of the cytoplasmic precursor UDP- N-acetylmuramoyl-pentapeptide to the membrane transporter undecaprenyl phosphate (C55-P), yielding undecaprenyl-N-acetylmuramoyl-pentapeptide, i.e. lipid I. The MraY transferase initiates the membrane steps of peptidoglycan biosynthesis and is an essential enzyme for bacterial viability) [Al-Dabbagh 2016]; metabolism (the enzyme is involved in the biosynthesis of peptidoglycan) [Ishizaki 2013]
Localisation in Bacillus subtilis: membrane (integral membrane protein) [Bouhss 2004]; cell wall [Al-Dabbagh 2016]
Variants in Bacillus subtilis: D174N (0.39% of wild-type activity, 70% of optimum activity in presence of 250 mM Mg2+, altered catalytic efficiency (kcat), not capable of functional complementation, invariant residue in third cytoplasmic segment) [Al-Dabbagh 2008]; D177N (1.6% of wild-type activity, 70% of optimum activity in presence of 250 mM Mg2+, altered catalytic efficiency (kcat), invariant residue in third cytoplasmic segment) [Al-Dabbagh 2008]; D231N (0.42% of wild-type activity, altered catalytic efficiency (kcat), not capable of functional complementation, invariant residue in fourth cytoplasmic segment) [Al-Dabbagh 2008]; D98N (0.014% of wild-type activity, shifted pH optimum (pH 9.0-9.4) compared to wild-type (pH 7.5), highly decreased turnover (kcat, pH 7.2, elevated turnover at pH 9.4), decreased KM for UDP-N-acetylmuramoyl-pentapeptide (pH 7.2 and pH 9.4), increased KM for undecaprenyl phosphate (2fold at pH 7.2, 6fold at pH 9.4), not capable of functional complementation, invariant residue in second cytoplasmic segment) [Al-Dabbagh 2008]; D99N (0.0076% of wild-type activity, highly decreased catalytic efficiency (kcat), increased KM for undecaprenyl phosphate, not capable of functional complementation, invariant residue in second cytoplasmic segment) [Al-Dabbagh 2008]; E299Q (11% of wild-type activity, catalytic activity similarly affected by the presence of 250 mM Mg2+ as wild-type, slightly altered catalytic efficiency (kcat, 10%), invariant residue in fifth cytoplasmic segment) [Al-Dabbagh 2008]; H289R (0.0012% of wild-type activity, highly decreased catalytic efficiency (kcat), not capable of functional complementation, invariant residue in fifth cytoplasmic segment) [Al-Dabbagh 2008]; H290R (0.14% of wild-type activity, altered catalytic efficiency (kcat), not capable of functional complementation, invariant residue in fifth cytoplasmic segment) [Al-Dabbagh 2008]; H291R (0.50% of wild-type activity, altered catalytic efficiency (kcat), increased KM for UDP-N-acetylmuramoyl-pentapeptide, invariant residue in fifth cytoplasmic segment) [Al-Dabbagh 2008]; H45R (0.54% of wild-type activity, 70% of optimum activity in presence of 250 mM Mg2+, altered catalytic efficiency (kcat), increased KM for UDP-N-acetylmuramoyl-pentapeptide, invariant residue in first cytoplasmic segment) [Al-Dabbagh 2008]; K116Q (0.046% of wild-type activity, highly decreased catalytic efficiency (kcat), not capable of functional complementation, invariant residue in second cytoplasmic segment) [Al-Dabbagh 2008]
Variants in Bacillus subtilis: K48Q (0.51% of wild-type activity, altered catalytic efficiency (kcat), increased KM for UDP-N-acetylmuramoyl-pentapeptide, invariant residue in first cytoplasmic segment) [Al-Dabbagh 2008]; N168A (1.5% of wild-type activity, altered catalytic efficiency (kcat), invariant residue in third cytoplasmic segment) [Al-Dabbagh 2008]; N171A (0.34% of wild-type activity, altered catalytic efficiency (kcat), not capable of functional complementation, invariant residue in third cytoplasmic segment) [Al-Dabbagh 2008]; D231N (catalytically inactive, overexpression does not rescue bacteria from protein E-induced lysis) [Zheng 2008]; D98A (site-directed mutagenesis, the mutant shows altered pH dependence compared to the wild-type enzyme) [Al-Dabbagh 2016]
pH optimum in Bacillus subtilis: 7.5 (wild-type and all mutants except mutant D98N) [Al-Dabbagh 2008]; 9.4 (9.0-9.4, mutant D98N) [Al-Dabbagh 2008]; 7.5 (assay at) [Moberg 2014]; 7.6 (assay at) [Al-Dabbagh 2016]
pH range in Bacillus subtilis: 6.8-9.4 (mutant D98N shows different pH profile (specific activity ratio between pH9.4/pH7.6: 2.5) than wild-type (and all mutants except mutant D98N, specific activity ratio between pH9.4/pH7.6: 0.22-0.83)) [Al-Dabbagh 2008]
Temperature optimum in Bacillus subtilis: 22 °C (assay at room temperature) [Moberg 2014]; 37 °C (assay at) [Al-Dabbagh 2016]
Cloning in Bacillus subtilis: His-tagged enzyme, high expression with pET28b expression vector in Escherichia coli BL21(DE3) or C43(DE3), low expression with expression vector pTrc99A in Escherichia coli DH5alpha [Bouhss 2004]; in pET28b for site-directed mutagenesis and expression with N-terminal hexa-His-tag in Escherichia coli C43(DE3) or functional complementation in BW25113-derived thermosensitive strain (EcoliTsMraY) lacking endogenous MraY [Al-Dabbagh 2008]; in medium-copy plasmid pBAD30 for complementation studies in Escherichia coli K-12 mutant strain RY3321 lacking endogenous MraY [Zheng 2008]; gene mraY, cloning in Escherichia coli strain DH5alpha [Al-Dabbagh 2016]; heterologous production in Escherichia coli membranes into styrene-maleic acid-wrapped nanodiscs [Liu 2018]
Purification in Bacillus subtilis: from membrane extracts in presence of DDM detergent and by Ni-NTA metal affinity chromatography [Al-Dabbagh 2008]; purification using detergent-free styrene-maleic acid copolymer system [Liu 2018]
Application in Bacillus subtilis: drug development (antibacterial chemotherapy against pathogenic bacteria being multiresistant to common antibiotics) [Al-Dabbagh 2008]; analysis (the enzyme is an attractive antibacterial drug target involved in peptidoglycan synthesis) [Moberg 2014]; synthesis (the enzyme is an attractive antibacterial drug target involved in peptidoglycan synthesis) [Moberg 2014]; drug development (the specificity of the enzyme to eubacteria makes it a promising potential target to be exploited for antibacterial discovery to combat emerging resistance) [Al-Dabbagh 2016]; synthesis (heterologous production of enzyme in Escherichia coli membranes into styrene-maleic acid-wrapped nanodiscs and purification using detergent-free styrene-maleic acid copolymer system. Yield and the purity of the recombinant protein are comparable to enzyme extracted with a conventional detergent. The predominantly alpha-helical secondary structure of the protein in SMA-wrapped nanodiscs is more stable against heat denaturation compared to the micellar protein) [Liu 2018]
Natural substrates and products in Escherichia coli: UDP-NAc-muramoyl-pentapeptide + acceptor <=> UMP + acceptor-phospho-NAc-muramoyl-pentapeptide [Geis 1978, Kimura 1989, Zawadzke 2003]; UDP-NAc-muramoyl-pentapeptide + acceptor <=> UMP + acceptor-phospho-NAc-muramoyl-pentapeptide (first step in lipid cycle reactions in biosynthesis of bacterial cell wall peptidoglycans) [Ikeda 1991]; UDP-MurNAc-pentapeptide + undecaprenyl-phosphate <=> UMP + MurNAc-pentapeptide diphosphoryl undecaprenol (natural acceptor) [Brandish 1996]; UDP-NAc-muramoyl-pentapeptide + acceptor <=> UMP + acceptor-phospho-NAc-muramoyl-pentapeptide (biosynthesis of peptidoglycan, first lipid intermediate) [Brandish 1996, Bouhss 1999]; UDP-MurNAc-pentapeptide + undecaprenyl-phosphate <=> UMP + MurNAc-pentapeptide diphosphoryl undecaprenol [Zawadzke 2003]; UDP-Mur2Ac(oyl-L-Ala-D-gamma-Glu-L-Lys-D-Ala-D-Ala) + undecaprenyl phosphate -> UMP + Mur2Ac(oyl-L-Ala-D-gamma-Glu-L-Lys-D-Ala-D-Ala)-diphosphoundecaprenol (catalyzes the first membrane step in biosynthesis of bacterial cell wall peptidoglycan) [Stachyra 2004]; UDP-Mur2Ac(oyl-L-Ala-D-gamma-Glu-L-Lys-D-Ala-D-Ala) + undecaprenyl phosphate -> UMP + Mur2Ac(oyl-L-Ala-D-gamma-Glu-L-Lys-D-Ala-D-Ala)-diphosphoundecaprenol (catalyzes the first of a sequence of lipid-linked steps that ultimately assemble the peptidoglycan layer of the bacterial cell wall) [Lloyd 2004]; UDP-Mur2Ac(oyl-L-Ala-D-gamma-Glu-L-Lys-D-Ala-D-Ala) + undecaprenyl phosphate <=> UMP + Mur2Ac(oyl-L-Ala-D-gamma-Glu-L-Lys-D-Ala-D-Ala)-diphosphoundecaprenol (catalyzes the first membrane step of bacterial cell wall peptidyglycan synthesis) [Bouhss 2004]; UDP-MurNAc-pentapeptide + undecaprenyl phosphate -> UMP + MurNAc-pentapeptide-diphosphoundecaprenol (Lipid I precursor synthesis, murein biosynthesis) [Zheng 2008]
Substrates and products in Escherichia coli: UDP-MurNAc-pentapeptide + C55-isoprenyl phosphate <=> C55-isoprenyl-diphosphate-MurNAc-pentapeptide [Geis 1978]; UDP-N-acetylmuramoyl-pentapeptide + [2H]UMP <=> UMP + [2H]UDP-NAc-muramoyl-pentapeptide [Geis 1978, Ikeda 1991]; UDP-NAc-muramoyl-pentapeptide + acceptor <=> UMP + acceptor-phospho-NAc-muramoyl-pentapeptide [Ikeda 1991, Brandish 1996, Bouhss 1999]; dansyl-UDP-NAc-muramoyl-pentapeptide + undecaprenyl phosphate -> UMP + dansyl-UDP-NAc-muramoyl-pentapeptide-diphosphoundecaprenol [Brandish 1996]; UDP-MurNAc(oyl-L-Ala-gamma-D-Glu-meso-2,6-diaminopimelyl-(N-dansyl)-D-Ala-D-Ala) + dodecaprenyl phosphate <=> UMP + MurNAc(oyl-L-Ala-gamma-D-Glu-meso-2,6-diaminopimelyl-(N-dansyl)-D-Ala-D-Ala)-diphosphododecaprenol (dPP) [Brandish 1996]; UDP-MurNAc-pentapeptide + undecaprenoid-1-ol-phosphate <=> lipid-P-P-MurNAc-pentapeptide + UMP [Brandish 1996, Zawadzke 2003]; UDP-NAc-muramoyl-pentapeptide + dodecaprenyl-phosphate <=> UMP + acceptor-phospho-NAc-muramoyl-pentapeptide (dodecaprenyl phosphate is a more efficient substrate than heptaprenyl-phosphate, enzyme is selective for larger substrate which is closer in chain length to the natural substrate, undecaprenyl-phosphate) [Brandish 1996]; UDP-NAc-muramoyl-pentapeptide + heptaprenyl-phosphate <=> UMP + acceptor-phospho-NAc-muramoyl-pentapeptide [Brandish 1996]; catalyzes an exchange reaction between UMP and UDP-MurNAc-pentapeptide in the absence of undecaprenyl phosphate [Bouhss 1999]; UDP-Mur2Ac(oyl-L-Ala-D-gamma-Glu-L-Lys-D-Ala-D-Ala) + undecaprenyl phosphate <=> UMP + Mur2Ac(oyl-L-Ala-D-gamma-Glu-L-Lys-D-Ala-D-Ala)-diphosphoundecaprenol [Bouhss 2004]; N-dansyl-UDP-NAc-muramoyl-L-Ala-gamma-D-Glu-meso-diaminopimelic acid-D-Ala-D-Ala + undecaprenyl phosphate -> UMP + ? [Schouten 2006]; N-fluorescamine-UDP-NAc-muramoyl-L-Ala-gamma-D-Glu-meso-diaminopimelic acid-D-Ala-D-Ala + undecaprenyl phosphate -> UMP + ? [Schouten 2006]; N-o-phthalaldehyde-UDP-NAc-muramoyl-L-Ala-gamma-D-Glu-meso-diaminopimelic acid-D-Ala-D-Ala + undecaprenyl phosphate -> UMP + ? [Schouten 2006]; UDP-NAc-muramoyl-L-Ala-gamma-D-Glu-meso-diaminopimelic acid-D-Ala-D-Ala + undecaprenyl phosphate -> UMP + ? [Schouten 2006]; UDP-NAc-muramoyl-pentapeptide + acceptor -> UMP + acceptor-phospho-NAc-muramoyl-pentapeptide [Schouten 2006]; UDP-NAc-muramoyl-pentapeptide + undecaprenyl phosphate -> UMP + undecaprenyl-phospho-NAc-muramoyl-pentapeptide [Mohammadi 2007]; UDP-N-acetylmuramoyl-pentapeptide + undecaprenyl phosphate -> ? (a homogeneous fluorescence resonance energy transfer (FRET)-based assay for the translocase activity of MraY in which the donor fluorophore is attached to UNAM-pp and the acceptor is embedded in detergent micelles containing MraY and undecaprenyl phosphate is described) [Shapiro 2012]
Metals and ions in Escherichia coli: Mg2+ (absolute requirement, maximun activity at 30-40 mM) [Geis 1978]; Mn2+ (can substitute for Mg2+) [Geis 1978]; Cu2+, Ca2+ and Zn2+ are without effect [Geis 1978]; Mg2+ (can be replaced only by Mn2+) [Brandish 1996]; no activity is observed using Ni2+, Ca2+ and Zn2+ [Brandish 1996]; Mg2+ (catalytic activity is dependent on Mg2+) [Shapiro 2012]
Activators (+) in Escherichia coli: Moenomycin (activates partially purified enzyme, maximal activation at 1 mg moenomycin/mg protein) [Geis 1978]; Phospholipid (phospholipide sensitive to phospholipase necessary for enzymatic activity) [Geis 1978]; phosphatidylglycerol (activity is stimulated 5-10fold by inclusion of 0.1 mg/ml in both radiochemical and fluorescence enhancement assays) [Brandish 1996]
Inhibitors (-) in Escherichia coli: liposidomycin C (specific inhibitor of peptidoglycan synthesis of bacteria) [Kimura 1989]; tunicamycin [Ikeda 1991, Shapiro 2012]; mureidomycin A [Brandish 1996]; MraY natural product inhibitors are not broad in spectrum nor practical for general antibiotic use [Zawadzke 2003]; mureidomycin A (inhibitor isolated from Streptomyces flavidovirens WD31235, also antibacterial activity against Pseudomonas aeruginosa A27853) [Zawadzke 2003]; mureidomycin B (IC50: 0.000038 mM) [Stachyra 2004]; RU66950 (IC50: 0.07 mM) [Stachyra 2004]; RU70157 (IC50: 0.0054 mM) [Stachyra 2004]; RU72143 (IC50: 0.0015 mM) [Stachyra 2004]; RU72839 (IC50: 0.0003 mM) [Stachyra 2004]; RU74709 (IC50: 0.000096 mM) [Stachyra 2004]; RU74854 (IC50: 0.000022 mM) [Stachyra 2004]; RU75413 (IC50: 0.000033 mM) [Stachyra 2004]; RU76491 (IC50: 0.000084 mM) [Stachyra 2004]; RU76492 (IC50: 0.0001 mM) [Stachyra 2004]; RU77254 (IC50: 0.000027 mM) [Stachyra 2004]; RU78695 (IC50: 0.000034 mM) [Stachyra 2004]; RU80303 (IC50: 0.0005 mM) [Stachyra 2004]; RU88108 (IC50: 0.000051 mM) [Stachyra 2004]; RU88110 (IC50: 0.000016 mM) [Stachyra 2004]; RU88114 (IC50: 0.000084 mM) [Stachyra 2004]; RU88155 (IC50: 0.0015 mM) [Stachyra 2004]; tunicamycin (IC50: 0.0019 mM) [Stachyra 2004]; protein E (lysis protein of bacteriophage PhiX174, binding to MraY leads to cell lysis, overexpression of MraY wild-type rescues bacteria from protein E-induced lysis) [Zheng 2008]
Ki in Escherichia coli: 0.000036 mM for mureidomycin A (pH 7.5, 30°C) [Brandish 1996]
IC50 in Escherichia coli: 0.000016 mM for RU88110 (IC50: 0.000016 mM) [Stachyra 2004]; 0.000022 mM for RU74854 (IC50: 0.000022 mM) [Stachyra 2004]; 0.000027 mM for RU77254 (IC50: 0.000027 mM) [Stachyra 2004]; 0.000033 mM for RU75413 (IC50: 0.000033 mM) [Stachyra 2004]; 0.000034 mM for RU78695 (IC50: 0.000034 mM) [Stachyra 2004]; 0.000038 mM for mureidomycin B (IC50: 0.000038 mM) [Stachyra 2004]; 0.000051 mM for RU88108 (IC50: 0.000051 mM) [Stachyra 2004]; 0.000084 mM for RU76491 (IC50: 0.000084 mM) [Stachyra 2004]; 0.000084 mM for RU88114 (IC50: 0.000084 mM) [Stachyra 2004]; 0.000096 mM for RU74709 (IC50: 0.000096 mM) [Stachyra 2004]; 0.0001 mM for RU76492 (IC50: 0.0001 mM) [Stachyra 2004]; 0.0003 mM for RU72839 (IC50: 0.0003 mM) [Stachyra 2004]; 0.0005 mM for RU80303 (IC50: 0.0005 mM) [Stachyra 2004]; 0.0015 mM for RU88155 (IC50: 0.0015 mM) [Stachyra 2004]; 0.0015 mM for RU72143 (IC50: 0.0015 mM) [Stachyra 2004]; 0.0019 mM for tunicamycin (IC50: 0.0019 mM) [Stachyra 2004]; 0.0054 mM for RU70157 (IC50: 0.0054 mM) [Stachyra 2004]; 0.07 mM for RU66950 (IC50: 0.07 mM) [Stachyra 2004]
KM in Escherichia coli: 0.0056 mM for UDP-NAc-muramoyl-pentapeptide (pH 7.8, 37°C, crude envelopes) [Geis 1978]; 0.037 mM for UDP-NAc-muramoyl-pentapeptide (pH 7.8, 37°C, solubilized enzyme) [Geis 1978]; 0.067 mM for 5'-UMP (pH 7.8, 37°C, solubilized enzyme) [Geis 1978]; 0.087 mM for 5'-UMP (pH 7.8, 37°C, crude envelopes) [Geis 1978]; 0.087 mM for UDP-MurNAc-pentapeptide (pH 7.8, 37°C, at 0.016 mM C55-isoprenylphosphate) [Geis 1978]; 0.27 mM for UDP-MurNAc-pentapeptide (pH 7.8, 37°C) [Geis 1978]; 0.013 mM for dodecaprenylphosphate (pH 7.5, 30°C) [Brandish 1996]; 0.019 mM for dansyl-UDP-NAc-muramoyl-pentapeptide (pH 7.5, 30°C) [Brandish 1996]; 0.019 mM for heptaprenylphosphate (pH 7.5, 30°C) [Brandish 1996]
Specific activity in Escherichia coli: specific activity is increased 2fold by induction with isopropyl-beta-D-thiogalactopyranoside in the late logarithmic phase [Brandish 1996]; 0.42 units, using fluorescence enhancement assay, recombinant strain JM109 (pTrc99A), 11.9 units, recombinant strain JM109 (pBROC525), activity is expressed as increase in units of fluorescence emission per min at 30°C [Brandish 1996]; 0.000276 µmol/min/mg (specific activity of particulate enzyme from recombinant strain JM109 (pBROC525), in absence of exogenous lipid acceptor) [Brandish 1996]; assay for MraY by using UDP-MurNAc-Nepsilon-dansylpentapeptide, a fluorescent derivative of the MraY nucleotide substrate. Two assay versions are developed, one consisting of the high-pressure liquid chromatography separation of the substrate and product and the other, without separation and adapted to the high-throughput format, taking advantage of the different fluorescent properties of the nucleotide and lipid I in the reaction medium [Stachyra 2004]

Enzyme: EC 2.7.8.13: phospho-N-acetylmuramoyl-pentapeptide-transferase.
BRENDA pathways: peptidoglycan biosynthesis
KEGG pathways: Peptidoglycan biosynthesis
MetaCyc pathways: peptidoglycan biosynthesis I (meso-diaminopimelate containing); peptidoglycan biosynthesis II (staphylococci); peptidoglycan biosynthesis III (mycobacteria); peptidoglycan biosynthesis IV (Enterococcus faecium); peptidoglycan biosynthesis V (beta-lactam resistance)
Protein in Bacillus subtilis: recombinant [Bouhss 2004]; mraY (Q03521) [Al-Dabbagh 2008, Zheng 2008, Liu 2018]; mraY (Q03521) (gene mraY) [Moberg 2014, Al-Dabbagh 2016, Ishizaki 2013]
Names used in Bacillus subtilis: MraY translocase [Bouhss 2004]; MraY [Al-Dabbagh 2008, Zheng 2008, Moberg 2014, Al-Dabbagh 2016, Ishizaki 2013, Liu 2018]; MraY transferase [Al-Dabbagh 2008]; phospho-MurNAc-pentapeptide translocase [Zheng 2008]; translocase I [Zheng 2008]; phospho-N-acetylmuramoyl-pentapeptide translocase [Moberg 2014]; polyprenyl-phosphate N-acetylhexosamine 1-phosphate transferase [Al-Dabbagh 2016]; translocase-I [Ishizaki 2013]
Protein in Escherichia coli: K12 ATCC 23811 [Geis 1978]; studied in [Kimura 1989, Ikeda 1991, Bouhss 1999, Zawadzke 2003, Stachyra 2004, Lloyd 2004, Mohammadi 2007, Zheng 2008, Shapiro 2012]; wild-type JM105 [Brandish 1996]; recombinant [Bouhss 2004]; strain DH5alpha [Schouten 2006]

References:
[Geis 1978] Geis, A.; Plapp, R. Phospho-N-acetylmuramoyl-pentapeptide-transferase of Escherichia coli K12. Properties of the membrane-bound and the extracted and partially purified enzyme (1978), Biochim. Biophys. Acta, 527, 414-424.
[Kimura 1989] Kimura, K.; Miyata, N.; Kawanishi, G.; Kamio, Y.; Izaki, K.; Isono, K. Liposidomycin C inhibits phospho-N-acetylmuramyl-pentapeptide transferase in peptidoglycan synthesis of Escherichia coli Y-10 (1989), Agric. Biol. Chem., 53, 1811-1815.
[Ikeda 1991] Ikeda, M.; Wachi, M.; Jung, H.K.; Ishino, F.; Matsuhashi, M. The Escherichia coli mraY gene encoding UDP-N-acetylmuramoyl-pentapeptide: undecaprenyl-phosphate phospho-N-acetylmuramoyl-pentapeptide transferase (1991), J. Bacteriol., 173, 1021-1026.
[Brandish 1996] Brandish, P.E.; Burnham, M.K.; Lonsdale, J.T.; Southgate, R.; Inukai, M.; Bugg, T.D.H. Slow binding inhibition of phospho-N-acetylmuramyl-pentapeptide-translocase (Escherichia coli) by mureidomycin A (1996), J. Biol. Chem., 271, 7609-7614.
[Bouhss 1999] Bouhss, A.; Mengin-Lecreulx, D.; Le Beller, D.; Van Heijenoort, J. Topological analysis of the MraY protein catalysing the first membrane step of peptidoglycan synthesis (1999), Mol. Microbiol., 34, 576-585.
[Zawadzke 2003] Zawadzke, L.E.; Wu, P.; Cook, L.; Fan, L.; Casperson, M.; Kishnani, M.; Calambur, D.; Hofstead, S.J.; Padmanabha, R. Targeting the MraY and MurG bacterial enzymes for antimicrobial therapeutic intervention (2003), Anal. Biochem., 314, 243-252.
[Stachyra 2004] Stachyra, T.; Dini, C.; Ferrari, P.; Bouhss, A.; Van Heijenoort, J.; Mengin-Lecreulx, D.; Blanot, D.; Biton, J.; Le Beller, D. Fluorescence detection-based functional assay for high-throughput screening for MraY (2004), Antimicrob. Agents Chemother., 48, 897-902.
[Lloyd 2004] Lloyd, A.J.; Brandish, P.E.; Gilbey, A.M.; Bugg, T.D.H. Phospho-N-acetyl-muramyl-pentapeptide translocase from Escherichia coli: catalytic role of conserved aspartic acid residues (2004), J. Bacteriol., 186, 1747-1757.
[Bouhss 2004] Bouhss, A.; Crouvoisier, M.; Blanot, D.; Mengin-Lecreulx, D. Purification and characterization of the bacterial MraY translocase catalyzing the first membrane step of peptidoglycan biosynthesis (2004), J. Biol. Chem., 279, 29974-29980.
[Schouten 2006] Schouten, J.A.; Bagga, S.; Lloyd, A.J.; de Pascale, G.; Dowson, C.G.; Roper, D.I.; Bugg, T.D. Fluorescent reagents for in vitro studies of lipid-linked steps of bacterial peptidoglycan biosynthesis: derivatives of UDPMurNAc-pentapeptide containing d-cysteine at position 4 or 5 (2006), Mol. Biosyst., 2, 484-491.
[Mohammadi 2007] Mohammadi, T.; Karczmarek, A.; Crouvoisier, M.; Bouhss, A.; Mengin-Lecreulx, D.; den Blaauwen, T. The essential peptidoglycan glycosyltransferase MurG forms a complex with proteins involved in lateral envelope growth as well as with proteins involved in cell division in Escherichia coli (2007), Mol. Microbiol., 65, 1106-1121.
[Al-Dabbagh 2008] Al-Dabbagh, B.; Henry, X.; El Ghachi, M.; Auger, G.; Blanot, D.; Parquet, C.; Mengin-Lecreulx, D.; Bouhss, A. Active site mapping of MraY, a member of the polyprenyl-phosphate N-acetylhexosamine 1-phosphate transferase superfamily, catalyzing the first membrane step of peptidoglycan biosynthesis (2008), Biochemistry, 47, 8919-8928.
[Zheng 2008] Zheng, Y.; Struck, D.K.; Bernhardt, T.G.; Young, R. Genetic analysis of MraY inhibition by the {varphi}X174 protein E (2008), Genetics, 180, 1459-1466.
[Shapiro 2012] Shapiro, A.B.; Jahic, H.; Gao, N.; Hajec, L.; Rivin, O. A high-throughput, homogeneous, fluorescence resonance energy transfer-based assay for phospho-N-acetylmuramoyl-pentapeptide translocase (MraY) (2012), J. Biomol. Screen., 17, 662-672.
[Moberg 2014] Moberg, A.; Zander Balderud, L.; Hansson, E.; Boyd, H. Assessing HTS performance using bioassay ontology: screening and analysis of a bacterial phospho-N-acetylmuramoyl-pentapeptide translocase campaign (2014), Assay Drug Dev. Technol., 12, 506-513.
[Al-Dabbagh 2016] Al-Dabbagh, B.; Olatunji, S.; Crouvoisier, M.; El Ghachi, M.; Blanot, D.; Mengin-Lecreulx, D.; Bouhss, A. Catalytic mechanism of MraY and WecA, two paralogues of the polyprenyl-phosphate N-acetylhexosamine 1-phosphate transferase superfamily (2016), Biochimie, 127, 249-257.
[Ishizaki 2013] Ishizaki, Y.; Hayashi, C.; Inoue, K.; Igarashi, M.; Takahashi, Y.; Pujari, V.; Crick, D.C.; Brennan, P.J.; Nomoto, A. Inhibition of the first step in synthesis of the mycobacterial cell wall core, catalyzed by the GlcNAc-1-phosphate transferase WecA, by the novel caprazamycin derivative CPZEN-45 (2013), J. Biol. Chem., 288, 30309-30319.
[Liu 2018] Liu, Y.; Moura, E.C.C.M.; Doerr, J.M.; Scheidelaar, S.; Heger, M.; Egmond, M.R.; Killian, J.A.; Mohammadi, T.; Breukink, E. Bacillus subtilis MraY in detergent-free system of nanodiscs wrapped by styrene-maleic acid copolymers (2018), PLoS ONE, 13, e0206692 .